CCR9

Organism: Homo sapiens
Source: NetPath / Institute of Bioinformatics

Steps (the source gives no order):

(1) Binding
Participants: MADCAM1, ITGA4:ITGB7
Location: plasma membrane
Where:
  ITGA4:ITGB7 = complex of ITGA4, ITGB7
References, PMID: 15557349

(2) Transport
Inputs: CDH1 [cytoplasm]
Outputs: CDH1 [plasma membrane]
References, PMID: 20036004

(3) Binding
Participants: CCL25, CCR9
Location: extracellular region
References, PMID: 10498628, 10229797, 10623805

(4) Transport
Inputs: EZR [cytoplasm]
Outputs: EZR [plasma membrane]
References, PMID: 20036004

(5) Phosphorylation
Inputs: FOXO1A
Outputs: FOXO1A {phosphorylated}
Location: cytoplasm
Catalyst: AKT1
References, PMID: 11493434

(6) Phosphorylation
Inputs: AKT1
Outputs: AKT1 {phosphorylated}
Location: cytoplasm

(7) Phosphorylation
Inputs: MAPK14
Outputs: MAPK14 {phosphorylated}
Location: cytoplasm

(8) Phosphorylation
Inputs: MAPK3
Outputs: MAPK3 {phosphorylated}
Location: cytoplasm

(9) Phosphorylation
Inputs: GSK3B
Outputs: GSK3B {phosphorylated}
Location: cytoplasm
Catalyst: AKT1
References, PMID: 11493434

(10) Phosphorylation
Inputs: MSN
Outputs: MSN {phosphorylated}
Location: cytoplasm

(11) Phosphorylation
Inputs: RPS6KB1
Outputs: RPS6KB1 {phosphorylated}
Location: cytoplasm

(12) Phosphorylation
Inputs: EZR
Outputs: EZR {phosphorylated}
Location: cytoplasm

(13) Phosphorylation
Inputs: MAPK1
Outputs: MAPK1 {phosphorylated}
Location: cytoplasm

(14) Phosphorylation
Inputs: JAK3
Outputs: JAK3 {phosphorylated}
Location: cytoplasm

(15) Phosphorylation
Inputs: MAPK8
Outputs: MAPK8 {phosphorylated}
Location: cytoplasm

(16) Phosphorylation
Inputs: RDX
Outputs: RDX {phosphorylated}
Location: cytoplasm

(17) Phosphorylation
Inputs: CD226
Outputs: CD226 {phosphorylated}
Location: extracellular region

Members (19): AKT1, CCL25, CCR9, CD226, CDH1, EZR, FOXO1, GSK3B, ITGA4, ITGB7, JAK3, MADCAM1, MAPK1, MAPK14, MAPK3, MAPK8, MSN, RDX, RPS6KB1